Organism: Homo sapiens

Regulation collected from pathway and interaction resources:
- Signalling regulators without a cited paper, each activates [this gene product]: BTK, CCNT1, CCNT2, CDK9, CTDP1, DDR1, HIPK1 [Wang]
- Binding partners, no direction known: ABL1 [DOMINO, SPIKE; PMID 17474147]; BRCA1 [HINT, HPRD, IntAct, SPIKE; PMID 11739404, 12612062, 16713569]; FYN [DOMINO, SPIKE; PMID 17474147]; NCK1 [DOMINO, SPIKE; PMID 17474147]; NELFA [HINT, Wang; PMID 12612062, 26496610, 33961781]; NELFCD [HINT, SPIKE, Wang; PMID 12612062, 30135580, 33961781, 34762484, 36869814, 38401543, 17353931]; NELFE [HINT, HPRD, HuRI, IntAct, Lit-BM-17, SPIKE, Wang; PMID 10199401, 12612062, 15342491, 26496610, 33961781, 36869814, 38401543, 14667819, 20211142, 26186194, 17145710]; PIK3R1 [DOMINO, SPIKE; PMID 17474147]; PLCG1 [DOMINO, InnateDB, SPIKE; PMID 17474147]

Intercellular roles and location: intracellular, transmembrane

Target: NELFB
Identifier: Q8WX92
Protein name: Negative elongation factor B